# 3-amino-4-hydroxybenzoate synthase
EC 4.1.99.20
Class: Lyases > Carbon-carbon lyases > Other carbon-carbon lyases
Systematic name: 2-amino-4,5-dihydroxy-6-oxo-7-(phosphooxy)heptanoate hydro-lyase (cyclizing, 3-amino-4-hydroxybenzoate-forming)
Also called: 3,4-AHBA synthase; griH (gene name)

## Reaction
* 2-amino-4,5-dihydroxy-6-oxo-7-(phosphooxy)heptanoate = 3-amino-4-hydroxybenzoate + phosphate + 2 H2O

## Reactions in KEGG
* 2-Amino-4,5-dihydroxy-6-oxo-7-(phosphooxy)heptanoate <=> 3-Amino-4-hydroxybenzoate + Orthophosphate + 2 H2O (R10469)

## Substrates
* 2-amino-4,5-dihydroxy-6-oxo-7-(phosphooxy)heptanoate

## Products
* 3-amino-4-hydroxybenzoate; phosphate; H2O

## Pathways
* Biosynthesis of various other secondary metabolites (map00997)
* Metabolic pathways (map01100)
* Biosynthesis of secondary metabolites (map01110)

## Comment
* Requires Mn2+ for maximum activity. The reaction is suggested to take place in several steps. Schiff base formation, double bond migration and dephosphorylation followed by ring opening and closing to form a pyrrolidine ring, and finally dehydration to form the product 3-amino-4-hydroxybenzoate. In the bacterium Streptomyces griseus the enzyme is involved in biosynthesis of grixazone, a yellow pigment that contains a phenoxazinone chromophore.

## Orthologs
* 3-amino-4-hydroxybenzoic acid synthase (griH, K17835)

## History
* EC 4.1.99.20 created 2013, modified 2016

## References
* Suzuki H et al. Novel benzene ring biosynthesis from C(3) and C(4) primary metabolites by two enzymes. J Biol Chem 281:36944-51 (2006) PMID:17003031
